Left side:
- 1D-myo-inositol 2-acetamido-2-deoxy-alpha-D-glucopyranoside 3-phosphate [1D-myo-inositol 2-acetamido-2-deoxy-α-D-glucopyranoside 3-phosphate(2−)]: CHEBI:58892; formula C14H24NO14P, charge -2; SMILES CC(=O)N[C@H]1[C@@H](O[C@@H]2[C@H](O)[C@H](OP(=O)([O-])[O-])[C@@H](O)[C@H](O)[C@H]2O)O[C@H](CO)[C@@H](O)[C@@H]1O
- H2O [water]: CHEBI:15377; formula H2O, charge 0; SMILES O
Right side:
- 1D-myo-inositol 2-acetamido-2-deoxy-alpha-D-glucopyranoside [1D-myo-inositol 2-acetamido-2-deoxy-α-D-glucopyranoside]: CHEBI:52442; formula C14H25NO11, charge 0; SMILES CC(=O)N[C@H]1[C@@H](O[C@@H]2[C@H](O)[C@H](O)[C@@H](O)[C@H](O)[C@H]2O)O[C@H](CO)[C@@H](O)[C@@H]1O
- phosphate [hydrogenphosphate]: CHEBI:43474; formula HO4P, charge -2; SMILES O=P([O-])([O-])O
Reaction SMILES (left to right): CC(=O)N[C@H]1[C@@H](O[C@@H]2[C@H](O)[C@H](OP(=O)([O-])[O-])[C@@H](O)[C@H](O)[C@H]2O)O[C@H](CO)[C@@H](O)[C@@H]1O.[H]O[H]>>CC(=O)N[C@H]1[C@@H](O[C@@H]2[C@H](O)[C@H](O)[C@@H](O)[C@H](O)[C@H]2O)O[C@H](CO)[C@@H](O)[C@@H]1O.O=P([O-])([O-])O
Status: approved, chemically balanced.

Literature: PMID:18772286

These participants make up RHEA:26184: 1D-myo-inositol 2-acetamido-2-deoxy-alpha-D-glucopyranoside 3-phosphate + H2O = 1D-myo-inositol 2-acetamido-2-deoxy-alpha-D-glucopyranoside + phosphate
